Dopaxanthin (cpd05450) in ModelSEED biochemistry

formula C18H17N2O8, charge -1, mass 387.0; SMILES O=C([O-])C1=C/C(=C/C=[NH+]\[C@@H](Cc2ccc(O)c(O)c2)C(=O)[O-])C[C@@H](C(=O)[O-])[NH2+]1; InChIKey YSNPSKZBOQYUHH-AFUNOPLTSA-M

KEGG C08543; MetaCyc CPD-8671

Formed in:
- L-Dopa + Betalamic acid <=> H2O + Dopaxanthin (rxn15809)
- O2 + L-Ascorbate + H+ + Portulacaxanthin II => H2O + Dehydroascorbate + Dopaxanthin (rxn24959, EC 1.14.18.-)
Consumed in:
- O2 + 2 Dopaxanthin => 2 H2O + 2 Dopaxanthin quinone (rxn14223, EC 1.10.3.-)
- H2O + Dopaxanthin => O2 + L-Ascorbate + H+ + Portulacaxanthin II (rxn43607)